3-sulfanylpentan-1-ol (cpd35103) in ModelSEED biochemistry

formula C5H12OS, charge 0, mass 120.209; SMILES CCC(S)CCO; InChIKey PRJACVDGNSZBLE-UHFFFAOYSA-N

Synonyms: 3-mercapto-1-pentanol; 3-mercaptopentan-1-ol; 3-mercaptopentanol; 3-sulfanyl-1-pentanol

MetaCyc CPD-21111; ChEBI 156144

Formed in:
- 3-sulfanylpentan-1-ol-[Cys] conjugate <=> Dehydroalanine + 3-sulfanylpentan-1-ol (rxn43492)
- H2O + 3-sulfanylpentan-1-ol-[Cys] conjugate <=> NH3 + Pyruvate + 3-sulfanylpentan-1-ol (rxn47807)